# capreomycidine synthase
KEGG ortholog K20615
Symbol: vioD
EC: 4.2.1.145

Reactions catalysed
  beta-Hydroxyarginine <=> L-Capreomycidine + H2O (R09364)

Pathways
  Biosynthesis of various antibiotics (map00998)
  Biosynthesis of secondary metabolites (map01110)

Functional classification
  KEGG Orthology (KO) > Not Included in Pathway or Brite > Unclassified: metabolism > Enzymes with EC numbers
  Enzymes > 4. Lyases > 4.2  Carbon-oxygen lyases > 4.2.1  Hydro-lyases > 4.2.1.145  capreomycidine synthase

Cross-references
  COG: COG0436

References
  Thomas MG et al. Deciphering tuberactinomycin biosynthesis: isolation, sequencing, and annotation of the viomycin biosynthetic gene cluster. Antimicrob Agents Chemother 47:2823-30 (2003) doi:10.1128/AAC.47.9.2823-2830.2003
